MNXR112129: reaction in the MetaNetX namespace

Reaction: 1-aci-nitro-2-(1H-indol-3-yl)ethane + L-cysteine = S-(Indolylmethylthiohydroximoyl)-L-cysteine + H2O
Mass and charge balanced.
Compounds:
- 1-aci-nitro-2-(1H-indol-3-yl)ethane (MNXM1107463; chebi:136445), C10H10N2O2, charge 0, SMILES [O-][N+](O)=CCC1=CNC2=C1C=CC=C2
- L-cysteine (MNXM738068; chebi:35235), C3H7NO2S, charge 0, SMILES [NH3+][C@@H](CS)C(=O)[O-]
- S-(Indolylmethylthiohydroximoyl)-L-cysteine (MNXM735008; chebi:80546), C13H15N3O3S, charge 0, SMILES N[C@@H](CS/C(CC1=CNC2=C1C=CC=C2)=N\O)C(=O)O
- H2O (WATER; mnx:WATER), H2O, charge 0, SMILES [H]O[H]

The same reaction in each source database:
- KEGG R08608: Indole-3-acetaldoxime N-oxide + L-Cysteine <=> S-(Indolylmethylthiohydroximoyl)-L-cysteine + H2O
